Organism: Homo sapiens
Type: enzyme
EC: 2.7.10.1
Location: Membrane; Single-pass type I membrane protein
General function: Involved in protein kinase activity
Specific function: This is probably a cell growth or differentiation factor receptor with a tyrosine-protein kinase activity
Domains: Pkinase_Tyr (PF07714), fn3 (PF00041)

## Associated metabolites
Adenosine triphosphate; ADP

## Gene Ontology
Component: cell part; membrane; membrane part; intrinsic to membrane; integral to membrane
Function: protein tyrosine kinase activity; transmembrane receptor protein tyrosine kinase activity; protein kinase activity; transferase activity, transferring phosphorus-containing groups; transferase activity; kinase activity; nucleoside binding; purine nucleoside binding; adenyl nucleotide binding; adenyl ribonucleotide binding; atp binding; protein binding; binding; catalytic activity
Process: transmembrane receptor protein tyrosine kinase signaling pathway; signaling pathway; metabolic process; enzyme linked receptor protein signaling pathway; protein amino acid phosphorylation; phosphorus metabolic process; cellular metabolic process; phosphate metabolic process; signaling; cell surface receptor linked signaling pathway; phosphorylation

## References
PMID 14574404, PMID 17344846, PMID 2352949, PMID 3023956, PMID 3785223, PMID 8143271, PMID 12661006

Protein: Proto-oncogene tyrosine-protein kinase ROS (gene ROS1, UniProt P08922, HMDBP01480, locus 6q22); also called Proto-oncogene c-Ros-1